Mutation-caused aberrant SOD1 to intrinsic apoptotic pathway
KEGG network element N01135, Homo sapiens
Type: Variant

Definition
SOD1* -| BCL2 -| (BAX,BAK1) -> CYCS == APAF1 -> CASP9 -> CASP3

Steps
Step 1: SOD1* inhibits BCL2.
Step 2: BCL2 inhibits (BAX,BAK1).
Step 3: (BAX,BAK1) leads to CYCS.
Step 4: CYCS forms a complex with APAF1.
Step 5: APAF1 activates CASP9.
Step 6: CASP9 activates CASP3.

Variants
* 6647v1 (SOD1*)  SOD1 mutation

Genes
* SOD1; superoxide dismutase 1 (GeneID 6647)
* BCL2; BCL2 apoptosis regulator (GeneID 596)
* BAX; BCL2 associated X, apoptosis regulator (GeneID 581)
* BAK1; BCL2 antagonist/killer 1 (GeneID 578)
* CYCS; cytochrome c, somatic (GeneID 54205)
* APAF1; apoptotic peptidase activating factor 1 (GeneID 317)
* CASP9; caspase 9 (GeneID 842)
* CASP3; caspase 3 (GeneID 836)

Network maps
* Amyotrophic lateral sclerosis (nt06464)
* Pathways of neurodegeneration (nt06466)

Pathways
* Amyotrophic lateral sclerosis (hsa05014)

Diseases
* Amyotrophic lateral sclerosis (ALS) (H00058)

References
* Pasinelli P et al. Amyotrophic lateral sclerosis-associated SOD1 mutant proteins bind and aggregate with Bcl-2 in spinal cord mitochondria. Neuron 43:19-30 (2004) doi:10.1016/j.neuron.2004.06.021
* Pasinelli P et al. Caspase-1 and -3 are sequentially activated in motor neuron death in Cu,Zn superoxide dismutase-mediated familial amyotrophic lateral sclerosis. Proc Natl Acad Sci U S A 97:13901-6 (2000) doi:10.1073/pnas.240305897
* Smith EF et al. The role of mitochondria in amyotrophic lateral sclerosis. Neurosci Lett 710:132933 (2019) doi:10.1016/j.neulet.2017.06.052
* Lin MT and Beal MF. Mitochondrial dysfunction and oxidative stress in neurodegenerative diseases. Nature 443:787-95 (2006) doi:10.1038/nature05292
